Thermodynamics of the reactions of nucleoside-diphosphate kinase (EC 2.7.4.6), NIST TECRDB

ATP(aq) + GDP(aq) = ADP(aq) + GTP(aq)
  Lynn R.; Guynn R.W.; J. Biol. Chem.; 253 2546 (1978). Method: fluorimetry and spectrophotometry. Buffer: potassium phosphate (0.025 mol dm-3).
  - K' 1.04, T 311.15 K, pH 7, I 0.25 M, rating A
ATP(aq) + inosine 5'-diphosphate(aq) = ADP(aq) + inosine 5'-triphosphate(aq)
  Berg P.; Joklik W.K.; J. Biol. Chem.; 210 657 (1954). Method: radioactive labelling and spectrophotometry. Buffer: sodium succinate (0.02 mol dm-3).
  - K' 1, T 310.15 K, pH 6, rating C